Butanal (cpd01011) in ModelSEED biochemistry

formula C4H8O, charge 0, mass 72.0; SMILES CCCC=O; InChIKey ZTQSAGDEMFDKMZ-UHFFFAOYSA-N

Synonyms: 1-Butanal; 1-butanal; Aldehyde butyrique; Aldeide butirrica; Butal; Butaldehyde; Butanaldehyde; Butyl aldehyde

KEGG C01412; MetaCyc BUTANAL; ChEBI 15743; BiGG btal

Formed in:
- O2 + FMNH2 + butanesulfonate => H2O + FMN + Sulfite + Butanal (rxn08470, EC 1.14.14.5)
- NADPH + H+ + (Z)-but-2-enal => NADP + Butanal (rxn22750, EC 1.3.1.-)
- NADP + 1-methyl-1-propanol <=> NADPH + H+ + Butanal (rxn35736, EC 1.1.1.71)
- NAD + 1-methyl-1-propanol <=> NADH + H+ + Butanal (rxn35737, EC 1.1.1.71)
- n-Butanol + 2 Cytochromes-C-Oxidized <=> 2 H+ + Butanal + 2 Cytochromes-C-Reduced (rxn40766, EC 1.1.2.9)
- H+ + 2-Oxovalerate => CO2 + Butanal (rxn44504)
- n-Butanol + ETR-Quinones <=> Butanal + ETR-Quinols (rxn45444, EC 1.1.5.11)
- n-Butanol + 2 Fe(III)-[cytochrome c] <=> 2 H+ + Butanal + 2 Fe(II)-[cytochrome c] (rxn51731)
- n-Butanol + a_quinone <=> Butanal + a quinol (rxn52839)
- O2 + 2-Oxoglutarate + butyl sulfate => CO2 + Succinate + Sulfate + H+ + Butanal (rxn55930)
- ATP + NADPH + H+ + Butyrate <=> NADP + PPi + AMP + Butanal (rxn56626)
- n-Butanol + 2 Cytochromes-C550-Ox <=> 2 H+ + Butanal + 2 Cytochromes-C550-Red (rxn57573)
Consumed in:
- NAD + CoA + Butanal <=> NADH + H+ + Butyryl-CoA (rxn00869, EC 1.2.1.10, 1.2.1.57)
- NADP + CoA + Butanal <=> NADPH + H+ + Butyryl-CoA (rxn00870, EC 1.2.1.57)
- NADH + H+ + Butanal <=> NAD + n-Butanol (rxn02527, EC 1.1.1.-)
- NADPH + H+ + Butanal <=> NADP + n-Butanol (rxn02528, EC 1.1.1.-)
- H2O + NAD + Butanal => NADH + 2 H+ + Butyrate (rxn08111, EC 1.2.1.5)
- CoA + Butanal + NAD-P-OR-NOP <=> H+ + Butyryl-CoA + NADH-P-OR-NOP (rxn19244, EC 1.2.1.57)
- H+ + Butanal + 4-hydroxy-5-methyl-3-2H-furanone => H2O + (2E)-2-butylidene-4-hydroxy-5-methyl-3(2H)-furanone (rxn25667)
- H2O + NADP + Butanal => NADPH + 2 H+ + Butyrate (rxn36389, EC 1.2.1.5)
- NADH + O2 + Butanal => H2O + NAD + Butyrate (rxn47214)
- H2O + Butanal + 2 Oxidized-ferredoxins <=> 3 H+ + Butyrate + 2 Reduced-ferredoxins (rxn58255)